Organism: Nitratidesulfovibrio vulgaris (strain ATCC 29579 / DSM 644 / CCUG 34227 / NCIMB 8303 / VKM B-1760 / Hildenborough) (Desulfovibrio vulgaris)

Sub-pathway: siroheme from sirohydrochlorin
Step 1 of 1: Sirohydrochlorin cobaltochelatase CbiKC, gene cbiKc (DVU_1365), UniProt Q72CB8, EC 4.99.1.3, 4.99.1.4
  Co-sirohydrochlorin + 2 H(+) = sirohydrochlorin + Co(2+) [RHEA:15893] PMID:18457416
  siroheme + 2 H(+) = sirohydrochlorin + Fe(2+) [RHEA:24360] PMID:18457416
  Location: Cytoplasm
  Function: Catalyzes the insertion of Co(2+) into sirohydrochlorin as part of the anaerobic pathway to cobalamin biosynthesis. To a lesser extent, is also able to insert Fe(2+) into sirohydrochlorin, yielding siroheme.

Pathway: siroheme biosynthesis (porphyrin-containing compound metabolism) in Nitratidesulfovibrio vulgaris (strain ATCC 29579 / DSM 644 / CCUG 34227 / NCIMB 8303 / VKM B-1760 / Hildenborough) (Desulfovibrio vulgaris).
